Ortholog: CRISPR-associated protein Csc3
KEGG ortholog K19122
Symbol: csc3

## Functional classification
* KEGG Orthology (KO) > Brite Hierarchies > Protein families: signaling and cellular processes > Prokaryotic defense system
* Prokaryotic defense system > CRISPR-Cas system > Type I CRISPR-Cas system > Subtype I-D factors

## Genes in model organisms
* Synechocystis sp. PCC 6803: slr7011

## Cross-references
* COG: COG1353

## References
* Makarova KS et al. Evolution and classification of the CRISPR-Cas systems. Nat Rev Microbiol 9:467-77 (2011) doi:10.1038/nrmicro2577
